Possible Homo sapiens genes, matched automatically to the figure's text: MT-CO2, LPL, EBP

Caption: PPAR-γ transduction pathway. PPAR-γ has several extracellular and intracellular ligands that include dietary and bioactive lipids. Given its antidiabetogenic role, some PPAR-γ ligands include antidiabetic drugs such as thiazolidinediones. PPAR-γ is also modulated by several growth factor transduction pathways such as Jnk/Erk/MKP. It is known that the cyclin-dependent kinase 5 (Cdk5) bond to p25 (a product of the cleavage of p35 in an obesity environment) inhibits the PPAR pathway via its phosphorylation. As a transcriptional factor, PPAR binds to RXR (retinol X receptor) to transcribe several genes related to adipocyte differentiation and lipid storage in adipose tissue and that increase insulin sensitivity in peripheral tissues by an indirect increase of AMP kinase activity, as well as several other antidiabetogenic effects. Moreover, PPAR blocks NFB signaling, thus reducing proinflammatory cytokines and inflammation. (https://doi.org/10.1155/2013/401274 (accessed on 15 January 2022)—A. C. Pereira, R. Oliveira, A. C. Castro, and R. Fernandes).
Paper: Enhanced 3T3-L1 Differentiation into Adipocytes by Pioglitazone Pharmacological Activation of Peroxisome Proliferator Activated Receptor-Gamma (PPAR-γ). Catarina Teixeira, et al. Biology (Basel). 2022 Jun;11(6):806. PMC9219682, F1
Pathway figure: Enhanced 3T3-L1 Differentiation into Adipocytes by Pioglitazone Pharmacological Activation of Peroxisome Proliferator Activated Receptor-Gamma (PPARG)
